Organism: Arabidopsis thaliana
Assembly: Heterotetramer

Components:
- ASK20 (SKP1-like protein 20, UniProt A8MQG7), 1 copy
- myo-inositol hexakisphosphate (CHEBI:17401), 1 copy
- zinc(2+) (CHEBI:29105), 3 copies
- TIR1 (Protein TRANSPORT INHIBITOR RESPONSE 1, UniProt Q570C0), 1 copy
- CUL1 (Cullin-1, UniProt Q94AH6), 1 copy
- RBX1B (RING-box protein 1b, UniProt Q9M2B0), 1 copy

Ligands: indole-3-acetic acid (IAA) (CHEBI:16411)
EC: 2.3.2.27
Evidence: biological system reconstruction evidence based on inference from background scientific knowledge used in manual assertion (ECO:0005547)
References: PMID 21554755, PMID 17410169

Complex: SCF(TIR1) ubiquitin ligase complex, variant CUL1-RBX1B-ASK20
Complex Portal accession: CPX-1554
Also called: CRL1 complex; Cullin-RING Ligase 1 complex; Cullin-RING ubiquitin Ligase 1 complex; Cullin-Really Interesting New Gene E3 Ligase 1; Cullin-RING E3 ubiquitin ligase 1; SCF-TIR1 ubiquitin-ligase complex

SCF-TIR1 is a member of the SCF (Skp1-Cullin-F-box) E3 ubiquitin ligase family, which catalyse the last step of ubiquitination cascade, promoting transfer of ubiquitin from an E2 enzyme to form a covalent bond with a substrate lysine. It perceives auxin signal and degrades Aux/IAA transcription repressors.

Properties: CUL1 is elongated and functions as a scaffold in the complex. ASK20 binds to the N-terminal region of CUL1 and acts as an adapter recruiting the F-box protein TIR1 which binds to indole-3-acetic acid (IAA) and the substrate, Aux/IAA transcription repressors. RBX1B binds to the C-terminal cullin-homology domain of CUL1 and recruits E2 enzyme. The leucine-rich repeat domain of TIR1 contains an inositol hexakisphosphate co-factor and recognizes auxin and the Aux/IAA polypeptide substrate through a single surface pocket. Anchored to the base of the TIR1 pocket, auxin binds to a partially promiscuous site. Docked on top of auxin, the Aux/IAA substrate peptide occupies the rest of the TIR1 pocket and completely encloses the hormone-binding site. By filling in a hydrophobic cavity at the protein interface, auxin enhances the TIR1-substrate interactions by acting as a molecular glue.

Gene Ontology: response to auxin (GO:0009733); SCF ubiquitin ligase complex (GO:0019005); auxin-activated signaling pathway (GO:0009734)